tecta (ZFIN:ZDB-GENE-110411-120)
GO-CAM causal activity model. Organism: Danio rerio.

Annotated activities:
- tecta acts causally upstream of or within otolith development [mutant phenotype: PMID 9007244]
- tecta acts causally upstream of or within otolith tethering [genetic interaction: PMID 25758224]